Caption: Scheme A shows a simplified biosynthetic pathway of anthocyanins. Scheme B shows the genes encoding transcription factors with SNPs (>25%) involved in SNP×SNP statistical interactions (P<0.001). The interactions are represented by dashed arrows and the numbers beside the arrows indicate the number of SNPs involved in significant interactions.
Paper: A Candidate-Gene Association Study for Berry Colour and Anthocyanin Content in Vitis vinifera L. Silvana Cardoso, et al. PLoS One. 2012;7(9):e46021. PMC3461038, F2
Pathway figure: A Candidate-Gene Association Study for Berry Colour and Anthocyanin Content in Vitis vinifera L
